Relations of Homo sapiens TPMT in Comparative Toxicogenomics Database, through Pathway Commons
This database curates links between chemicals and genes. Its gene-to-gene pairs are inferred by rule, often only because both genes are linked to the same chemical, so the cited papers may not show a direct effect.

TPMT controls consumption of azathioprine [PMID 11518009, 15349717, 15792824, 16044099]; mercaptopurine [PMID 12509611, 16044099].
TPMT has its expression controlled by PPARA [PMID 19710929].
TPMT has its state changed by ABCC1 [PMID 12018890, 23052202, 26598702]; AQP9 [PMID 15336539, 16968895, 19100828, 23563754, 25953102, 26598702]; CSF3 [PMID 22940758, 26598702]; SLC2A1 [PMID 17064664, 26598702].
TPMT is affected by 17beta-estradiol [PMID 17982697, 32145629]; 8-Br-cAMP [PMID 22079614]; Arsenic [PMID 25304211]; Arsenic Trioxide [PMID 26598702]; FR900359 [PMID 37730182]; Lactic Acid [PMID 30851411]; Resveratrol [PMID 23557933]; azathioprine [PMID 15571267]; bendroflumethiazide [PMID 8866635]; benzo[a]pyrene diol epoxide I [PMID 19150397]; bisphenol A [PMID 32028606, 33376534]; cisplatin [PMID 27594783]; cyclosporin A [PMID 19770486, 20106945, 23830897]; dicrotophos [PMID 28302478]; diethylstilbestrol [PMID 36621641]; furosemide [PMID 8866635]; irinotecan [PMID 18927307]; ivermectin [PMID 32959892]; ketoconazole [PMID 36621641]; methotrexate [PMID 24449571]; parathion [PMID 17982697]; perfluorooctanoic acid [PMID 23978341]; phenobarbital [PMID 35881160]; pirinixic acid [PMID 19710929]; senecionine [PMID 26100227].
TPMT is affected by sunitinib [PMID 31533062]; temozolomide [PMID 31758290]; theophylline [PMID 16083514]; trichlormethiazide [PMID 8866635]; trichostatin A [PMID 28542535]; valproic acid [PMID 23179753, 25192806, 25979313, 27188386, 28001369]; vorinostat [PMID 17593366, 27188386].